Organisms with evidence: not recorded in this copy
Source: MetaCyc
The source copy stores no step order; order and directions below are inferred from shared metabolites.

Reactions in order:
1. 8 malonyl-CoA + 7 H+ => laccaic acid anthrone + 8 coenzyme A + 8 CO2 + 2 H2O
   no enzyme is linked to this step in the database
2. laccaic acid anthrone + oxygen => laccaic acid D
   no enzyme is linked to this step in the database
3. laccaic acid D + oxygen => kermesate
   no enzyme is linked to this step in the database
4. UDP-α-D-glucose + kermesate => carminate + UDP + H+ (EC 2.4.1.M65)
   enzyme: kermesate C-7-glycosyltranferase, gene not recorded

Pathway name: carminate biosynthesis

Identifier: PWY-8447
Synonyms: carminic acid biosynthesis
Pathway class: Secondary Metabolite Biosynthesis
Expected taxonomic range: Coccoidea
